Disease: Disseminated intravascular coagulation
KEGG disease H01587
Category: Hematologic disease

Disseminated intravascular coagulation (DIC) is an acquired syndrome characterised by the intravascular activation of coagulation with loss of localisation arising from different causes. It can originate from and cause damage to the microvasculature, which if sufficiently severe, can produce organ dysfunction. DIC is not a disease entity on itself but is always associated to an underlying disease. The clinical conditions that may be associated with DIC include sepsis, trauma, malignancy, liver disease, obstetric disorders, envenomation, vascular anomalies, and major transfusion reactions. A diagnosis of DIC should be made only in the presence of a clinical condition (causative factor) supported by repeated laboratory tests for coagulation profile and clotting factors. Treatment of DIC is aimed at combating the underlying disorder followed by supportive management.

[Drugs]
Heparin sodium

[Classification]
Human diseases in ICD-11 classification > 03 Diseases of the blood or blood-forming organs > Coagulation defects, purpura or other haemorrhagic or related conditions > Coagulation defects > Haemorrhagic diseases due to acquired coagulation factor defects > 3B20  Disseminated intravascular coagulation

[Cross-references]
ICD-11: 3B20
MeSH: D004211

[References]
Levi M et al. The diagnosis of disseminated intravascular coagulation. Blood Rev 16:217-23 (2002) doi:10.1016/S0268-960X(02)00032-2
Levi M and van der Poll T. Disseminated intravascular coagulation: a review for the internist. Intern Emerg Med 8:23-32 (2013) doi:10.1007/s11739-012-0859-9
Venugopal A. Disseminated intravascular coagulation. Indian J Anaesth 58:603-8 (2014) doi:10.4103/0019-5049.144666
